Complex: ERGIC2-ERGIC3 retrograde receptor complex
Organism: Homo sapiens
Complex Portal accession: CPX-7221

Functions as a cargo receptor in both anterograde and retrograde protein trafficking. Transports proteins between the endoplasmic reticulum and Golgi and also returns endoplasmic reticulum resident proteins that have trafficked to Golgi compartments.

Gene Ontology: endoplasmic reticulum to Golgi vesicle-mediated transport (GO:0006888); retrograde vesicle-mediated transport, Golgi to endoplasmic reticulum (GO:0006890); retrograte transporter complex, Golgi to ER (GO:0061852); transporter complex (GO:1990351)

Components:
- ERGIC2 (Endoplasmic reticulum-Golgi intermediate compartment protein 2, UniProt Q96RQ1)
- ERGIC3 (Endoplasmic reticulum-Golgi intermediate compartment protein 3, UniProt Q9Y282)

Evidence: physical interaction evidence used in manual assertion (ECO:0000353); intact:EBI-27120818
References: PMID 31142615